EC 1.4.1.20: phenylalanine dehydrogenase (BRENDA) (part 1 of 3)
Synonyms: dehydrogenase, phenylalanine, L-PheDH, L-phenylalanine dehydrogenase, L-phenylalanine:NAD+ oxidoreductase, deaminating, PDH, PHD, PheDH, phenylalanine dehydrogenase, recombinant PheDH, recombinant phenylalanine dehydrogenase
KEGG pathways: Biosynthesis of secondary metabolites; Phenylalanine metabolism; Phenylalanine, tyrosine and tryptophan biosynthesis; Valine, leucine and isoleucine biosynthesis; Valine, leucine and isoleucine degradation
BRENDA pathways: leucine metabolism

Protein in Lysinibacillus sphaericus: SCRC-79a [Okazaki 1988]; studied in [Asano 1987a, Seah 1995, Seah 2002, Seah 2003, Busca 2004, Omidinia 2002, Faulkner 2006, Cainelli 2005, Chen 2007, Shahbaz Mohammadi 2008, Paradisi 2007, Chen 2009, Nezafat 2013]; recombinant enzyme, expressed in Escherichia coli [Asano 1987b]
Natural substrates and products in Lysinibacillus sphaericus: L-phenylalanine + H2O + NAD+ <=> phenylpyruvate + NH3 + NADH [Seah 2002, Seah 2003, Omidinia 2002]; phenylpyruvate + NH3 + NADH -> L-phenylalanine + H2O + NAD+ [Busca 2004]
Substrates and products in Lysinibacillus sphaericus: L-Phe + H2O + NAD+ <=> phenylpyruvate + NH3 + NADH [Okazaki 1988, Asano 1987a, Asano 1987b, Seah 1995]; 4-hydroxyphenylpyruvate + NH3 + NADH -> L-Tyr + NAD+ + H2O [Asano 1987a]; L-Tyr + H2O + NAD+ -> 4-hydroxyphenylpyruvate + NH3 + NADH [Asano 1987a]; 4-methyl-2-oxopentanoate + NH3 + NADH + H+ <=> L-leucine + NAD+ + H2O [Seah 2002]; L-isoleucine + H2O + NAD+ <=> 3-methyl-2-oxopentanoate + NH3 + NADH [Seah 2002, Seah 2003]; L-leucine + H2O + NAD+ <=> 3,3-dimethyl-2-oxo-butanoate + NH3 + NADH [Seah 2002, Seah 2003]; L-methionine + H2O + NAD+ <=> (4-methylsulfanyl)-2-oxobutanoate + NH3 + NADH [Seah 2002, Seah 2003]; L-norleucine + H2O + NAD+ <=> 2-oxohexanoate + NH3 + NADH [Seah 2002, Seah 2003]; L-norvaline + H2O + NAD+ <=> 2-oxopentanoate + NH3 + NADH [Seah 2002, Seah 2003]; L-tyrosine + H2O + NAD+ <=> (4-hydroxyphenyl)pyruvate + NH3 + NADH [Seah 2002, Seah 2003]; L-valine + H2O + NAD+ <=> 3-methyl-2-oxobutanoate + NH3 + NADH [Seah 2002, Seah 2003]; 2-chloro-phenylpyruvate + NH3 + NADH -> 2-chloro-L-phenylalanine + H2O + NAD+ (7% of activity with phenylpyruvate) [Busca 2004]; 2-fluoro-phenylpyruvate + NH3 + NADH -> 2-fluoro-L-phenylalanine + H2O + NAD+ (6.6% of activity with phenylpyruvate) [Busca 2004]; 3-chloro-phenylpyruvate + NH3 + NADH -> 3-chloro-L-phenylalanine + H2O + NAD+ (0.8% of activity with phenylpyruvate) [Busca 2004]; 3-cyclohexyl-2-oxopropionic acid + NH3 + NADH -> 3-cyclohexyl-2-aminopropionic acid + H2O + NAD+ (6.1% of activity with phenylpyruvate) [Busca 2004]; 3-fluoro-phenylpyruvate + NH3 + NADH -> 3-fluoro-L-phenylalanine + H2O + NAD+ (23% of activity with phenylpyruvate) [Busca 2004]; 4-chloro-phenylpyruvate + NH3 + NADH -> 4-chloro-L-phenylalanine + H2O + NAD+ (62% of activity with phenylpyruvate) [Busca 2004]; 4-fluoro-phenylpyruvate + NH3 + NADH -> 4-fluoro-L-phenylalanine + H2O + NAD+ (114% of activity with phenylpyruvate) [Busca 2004]; 4-methoxy-phenylpyruvate + NH3 + NADH -> 4-methoxy-L-phenylalanine + H2O + NAD+ (15% of activity with phenylpyruvate) [Busca 2004]; 4-methyl-phenylpyruvate + NH3 + NADH -> 4-methyl-L-phenylalanine + H2O + NAD+ (15% of activity with phenylpyruvate) [Busca 2004]; 4-pyridyl-phenylpyruvate + NH3 + NADH -> 4-pyridyl-L-phenylalanine + H2O + NAD+ (9% of activity with phenylpyruvate) [Busca 2004]; 4-trifluoromethyl-phenylpyruvate + NH3 + NADH -> 4-trifluoromethyl-L-phenylalanine + H2O + NAD+ (0.9% of activity with phenylpyruvate) [Busca 2004]; alpha-ketocaproic acid + NH3 + NADH -> alpha-aminocaproic acid + H2O + NAD+ (12.8% of activity with phenylpyruvate) [Busca 2004]
Substrates and products in Lysinibacillus sphaericus: L-leucine + H2O + NAD+ <=> 3,3-dimethyl-2-oxo-butanoate + NH3 + NADH (1% of activity with L-phenylalanine) [Omidinia 2002]; L-methionine + H2O + NAD+ <=> (4-methylsulfanyl)-2-oxobutanoate + NH3 + NADH (3% of activity with L-phenylalanine) [Omidinia 2002]; L-norleucine + H2O + NAD+ <=> 2-oxohexanoate + NH3 + NADH (4.5% of activity with L-phenylalanine) [Omidinia 2002]; L-tryptophan + H2O + NAD+ <=> 3-(1H-indol-3-yl)-2-oxopropanoate + NH3 + NADH (2% of activity with L-phenylalanine) [Omidinia 2002]; L-tyrosine + H2O + NAD+ <=> (4-hydroxyphenyl)pyruvate + NH3 + NADH (74% of activity with L-phenylalanine) [Omidinia 2002]; L-valine + H2O + NAD+ <=> 3-methyl-2-oxobutanoate + NH3 + NADH (1.8% of activity with L-phenylalanine) [Omidinia 2002]; 4-nitro-phenylpyruvate + NH3 + NADH -> 4-nitro-L-phenylalanine + H2O + NAD+ (reaction with the immobilized mutant enzyme N145A) [Cainelli 2005]; 4-chloro-L-phenylalanine + H2O + NAD+ -> 4-chloro-phenylpyruvate + NH3 + NADH [Chen 2007]; 4-fluoro-L-phenylalanine + H2O + NAD+ -> 4-fluoro-phenylpyruvate + NH3 + NADH [Chen 2007]; 4-methoxy-L-phenylalanine + H2O + NAD+ -> 4-methoxy-phenylpyruvate + NH3 + NADH [Chen 2007]; 4-methyl-L-phenylalanine + H2O + NAD+ -> 4-methyl-phenylpyruvate + NH3 + NADH [Chen 2007]; 4-nitro-L-phenylalanine + H2O + NAD+ -> 4-nitro-phenylpyruvate + NH3 + NADH [Chen 2007]; L-Phe + H2O + NAD+ -> phenylpyruvate + NH3 + NADH [Chen 2007, Shahbaz Mohammadi 2008]; 4-fluoro-phenylpyruvate + NH3 + NADH <=> 4-fluoro-L-phenylalanine + H2O + NAD+ (preferred substrate of mutant N145V) [Paradisi 2007]; 4-methoxy-phenylpyruvate + NH3 + NADH <=> 4-methoxy-L-phenylalanine + H2O + NAD+ (preferred substrate of mutant N145L) [Paradisi 2007]; 4-trifluoromethyl-phenylpyruvate + NH3 + NADH <=> 4-trifluoromethyl-L-phenylalanine + H2O + NAD+ (preferred substrate of mutant N145A) [Paradisi 2007]; DL-propargylglycine + phenazine ethosulfate + 2-(4-iodophenyl)-3-(4-nitrophenyl)-5-phenyltetrazolium chloridehydrate + NAD+ -> ? + NADH (substrate is poorly fertilized by wild type enzyme, but using muteins with different mutations higher turnover can be achieved) [Chen 2009]; L-phenylalanine + H2O + NAD+ -> phenylpyruvate + NH3 + NADH + H+ [Chen 2009]
Cofactors in Lysinibacillus sphaericus: NAD+ [Okazaki 1988, Asano 1987a, Asano 1987b, Seah 1995, Seah 2002, Seah 2003, Chen 2007, Shahbaz Mohammadi 2008, Paradisi 2007]; NADH [Okazaki 1988, Asano 1987a, Asano 1987b, Seah 1995, Seah 2002, Seah 2003, Busca 2004, Omidinia 2002]
Inhibitors (-) in Lysinibacillus sphaericus: 5,5'-dithio-bis(2-nitrobenzoic acid) (0.17 mM: 26% inhibition) [Asano 1987a]; AgNO3 (1 mM, complete inhibition) [Asano 1987a]; D-Leu (10 mM, 17% inhibition) [Asano 1987a]; D-Met (10 mM, 63% inhibition) [Asano 1987a]; D-norleucine (10 mM, 52% inhibition) [Asano 1987a]; D-Phe (10 mM, 89% inhibition) [Asano 1987a]; D-Trp (5 mM, 83% inhibition) [Asano 1987a]; D-Tyr (1 mM, 29% inhibition) [Asano 1987a]; D-Val (10 mM, 11% inhibition) [Asano 1987a]; HgCl2 (0.01 mM, 62% inhibition) [Asano 1987a]; L-Cys (10 mM, 41% inhibition) [Asano 1987a]; L-Ile (10 mM, 75% inhibition) [Asano 1987a]; L-Leu (10 mM, 58% inhibition) [Asano 1987a]; L-Val (10 mM, 23% inhibition) [Asano 1987a]; PCMB (0.02 mM, complete inhibition) [Asano 1987a]
KM in Lysinibacillus sphaericus: 0.025 mM for NADH [Asano 1987a]; 78 mM for NH3 [Asano 1987a]; 0.14 mM for L-isoleucine (25°C, pH 10.4) [Seah 2002]; 0.19 mM for p-hydroxy-phenylpyruvate (25°C, pH 10.4) [Seah 2002]; 0.37 mM for phenylpyruvate (25°C, pH 10.4) [Seah 2002]; 0.55 mM for L-leucine (25°C, pH 10.4) [Seah 2002]; 0.79 mM for L-norleucine (25°C, pH 10.4) [Seah 2002]; 1.1 mM for L-phenylalanine (25°C, pH 10.4) [Seah 2002]; 1.3 mM for L-tyrosine (25°C, pH 10.4) [Seah 2002]; 2 mM for L-valine (25°C, pH 10.4) [Seah 2002]; 2.7 mM for L-methionine (25°C, pH 10.4) [Seah 2002]; 3.3 mM for L-norvaline (25°C, pH 10.4) [Seah 2002]; 11 mM for alpha-keto-gamma-methiobutyrate (25°C, pH 10.4) [Seah 2002]; 13 mM for alpha-Ketocaproate (25°C, pH 10.4) [Seah 2002]; 13 mM for DL-alpha-keto-beta-methyl-n-valerate (25°C, pH 10.4) [Seah 2002]; 20 mM for 4-methyl-2-oxopentanoate (25°C, pH 10.4) [Seah 2002]; 52 mM for alpha-ketovalerate (25°C, pH 10.4) [Seah 2002]; 0.19 mM for NAD+ [Omidinia 2002]; 0.24 mM for L-phenylalanine [Omidinia 2002]; 0.48 mM for L-tyrosine [Omidinia 2002]; 0.13 mM for NAD+ [Shahbaz Mohammadi 2008]; 0.21 mM for L-Phe [Shahbaz Mohammadi 2008]; 0.45 mM for 4-trifluoromethyl-phenylpyruvate (mutant enzyme N145A, at 25°C inTris buffer 50mM pH 8.5, with NADH (0.1 mM), KCl (100 mM) and NH4Cl (400 mM)) [Paradisi 2007]; 0.018 mM for L-phenylalanine (mutations Q18H/I336F/E313G) [Chen 2009]; 0.02 mM for L-phenylalanine (mutations K224Q/L283F/E313G) [Chen 2009]; 0.035 mM for L-phenylalanine (mutations V135I/I308N/Q363H) [Chen 2009]; 0.04 mM for L-phenylalanine (mutations K224Q/L283F) [Chen 2009]; 0.06 mM for L-phenylalanine (mutations V33A/A206D/L283F) [Chen 2009]; 0.07 mM for L-phenylalanine (mutations D209G/Q18H/I336F) [Chen 2009]; 0.07 mM for L-phenylalanine (mutations Q18H/I336F) [Chen 2009]; 0.12 mM for L-phenylalanine (mutation E313G) [Chen 2009]; 0.67 mM for L-phenylalanine (mutation D209G) [Chen 2009]; 1.4 mM for L-phenylalanine (wild type enzyme of Bacillus sphaericus) [Chen 2009]; 1.51 mM for L-phenylalanine (mutations F110Y/G124C/G293A) [Chen 2009]; 2-3 mM for DL-propargylglycine (mutations G124A/E313G) [Chen 2009]; 4.5 mM for L-phenylalanine (mutations G124A/E313N) [Chen 2009]; 7.9 mM for L-phenylalanine (mutation G124A) [Chen 2009]; 9.6 mM for L-phenylalanine (mutations G124A/E313G) [Chen 2009]; 28 mM for DL-propargylglycine (mutation E313G) [Chen 2009]; 28 mM for DL-propargylglycine (mutation G124A) [Chen 2009]; 32 mM for DL-propargylglycine (mutations K224Q/L283F/E313G) [Chen 2009]
KM in Lysinibacillus sphaericus: 32 mM for DL-propargylglycine (mutations Q18H/I336F) [Chen 2009]; 34 mM for DL-propargylglycine (mutations K224Q/L283F) [Chen 2009]; 39 mM for DL-propargylglycine (mutations Q18H/I336F/E313G) [Chen 2009]; 42 mM for DL-propargylglycine (mutations F110Y/G124C/G293A) [Chen 2009]; 44 mM for DL-propargylglycine (mutations V33A/A206D/L283F) [Chen 2009]; 48 mM for DL-propargylglycine (mutations G124A/E313N) [Chen 2009]; 58 mM for DL-propargylglycine (mutations D209G/Q18H/I336F) [Chen 2009]; 84 mM for DL-propargylglycine (mutations V135I/I308N/Q363H) [Chen 2009]; 134 mM for DL-propargylglycine (wild type enzyme of Bacillus sphaericus) [Chen 2009]; 298 mM for DL-propargylglycine (mutation D209G) [Chen 2009]
kcat in Lysinibacillus sphaericus: 0.14 s-1 for L-isoleucine (25°C, pH 10.4) [Seah 2002]; 0.7 s-1 for L-leucine (25°C, pH 10.4) [Seah 2002]; 0.91 s-1 for L-valine (25°C, pH 10.4) [Seah 2002]; 1.2 s-1 for L-methionine (25°C, pH 10.4) [Seah 2002]; 1.4 s-1 for L-norvaline (25°C, pH 10.4) [Seah 2002]; 3.2 s-1 for L-norleucine (25°C, pH 10.4) [Seah 2002]; 7.2 s-1 for DL-alpha-keto-beta-methyl-n-valerate (25°C, pH 10.4) [Seah 2002]; 27 s-1 for 4-methyl-2-oxopentanoate (25°C, pH 10.4) [Seah 2002]; 27 s-1 for alpha-keto-gamma-methiobutyrate (25°C, pH 10.4) [Seah 2002]; 33 s-1 for alpha-ketovalerate (25°C, pH 10.4) [Seah 2002]; 51 s-1 for alpha-Ketocaproate (25°C, pH 10.4) [Seah 2002]; 68 s-1 for L-tyrosine (25°C, pH 10.4) [Seah 2002]; 68.01 s-1 for L-phenylalanine (25°C, pH 10.4) [Seah 2002]; 90 s-1 for p-hydroxy-phenylpyruvate (25°C, pH 10.4) [Seah 2002]; 113 s-1 for phenylpyruvate (25°C, pH 10.4) [Seah 2002]; 0.5 s-1 for DL-propargylglycine (mutations K224Q/L283F/E313G) [Chen 2009]; 0.57 s-1 for DL-propargylglycine (mutations G124A/E313N) [Chen 2009]; 0.59 s-1 for DL-propargylglycine (mutations Q18H/I336F/E313G) [Chen 2009]; 0.608 s-1 for L-phenylalanine (mutations V135I/I308N/Q363H) [Chen 2009]; 0.69 s-1 for DL-propargylglycine (mutation G124A) [Chen 2009]; 0.722 s-1 for DL-propargylglycine (wild type enzyme of Bacillus sphaericus) [Chen 2009]; 0.759 s-1 for DL-propargylglycine (mutations F110Y/G124C/G293A) [Chen 2009]; 0.91 s-1 for L-phenylalanine (mutations Q18H/I336F/E313G) [Chen 2009]; 0.92 s-1 for DL-propargylglycine (mutations G124A/E313G) [Chen 2009]; 1.02 s-1 for DL-propargylglycine (mutations Q18H/I336F) [Chen 2009]; 1.07 s-1 for DL-propargylglycine (mutation E313G) [Chen 2009]; 1.09 s-1 for L-phenylalanine (mutations K224Q/L283F/E313G) [Chen 2009]; 1.12 s-1 for L-phenylalanine (mutations F110Y/G124C/G293A) [Chen 2009]; 1.15 s-1 for DL-propargylglycine (mutations K224Q/L283F) [Chen 2009]; 1.3 s-1 for DL-propargylglycine (mutations D209G/Q18H/I336F) [Chen 2009]; 1.42 s-1 for DL-propargylglycine (mutations V33A/A206D/L283F) [Chen 2009]; 1.49 s-1 for DL-propargylglycine (mutations V135I/I308N/Q363H) [Chen 2009]; 1.82 s-1 for DL-propargylglycine (mutation D209G) [Chen 2009]; 2.6 s-1 for L-phenylalanine (mutation G124A) [Chen 2009]; 3.07 s-1 for L-phenylalanine (mutations G124A/E313N) [Chen 2009]; 3.16 s-1 for L-phenylalanine (mutations K224Q/L283F) [Chen 2009]; 4.08 s-1 for L-phenylalanine (mutations D209G/Q18H/I336F) [Chen 2009]; 4.66 s-1 for L-phenylalanine (mutations G124A/E313G) [Chen 2009]
kcat in Lysinibacillus sphaericus: 5.8 s-1 for L-phenylalanine (mutations V33A/A206D/L283F) [Chen 2009]; 6.56 s-1 for L-phenylalanine (mutations Q18H/I336F) [Chen 2009]; 32.1 s-1 for L-phenylalanine (mutation E313G) [Chen 2009]; 56.1 s-1 for L-phenylalanine (mutation D209G) [Chen 2009]; 57.1 s-1 for L-phenylalanine (wild type enzyme of Bacillus sphaericus) [Chen 2009]
kcat/KM in Lysinibacillus sphaericus: 0.0054 mM-1 s-1 for DL-propargylglycine (wild type enzyme of Bacillus sphaericus) [Chen 2009]; 0.0061 mM-1 s-1 for DL-propargylglycine (mutation D209G) [Chen 2009]; 0.012 mM-1 s-1 for DL-propargylglycine (mutations G124A/E313N) [Chen 2009]; 0.015 mM-1 s-1 for DL-propargylglycine (mutations K224Q/L283F/E313G) [Chen 2009]; 0.015 mM-1 s-1 for DL-propargylglycine (mutations Q18H/I336F/E313G) [Chen 2009]; 0.0176 mM-1 s-1 for DL-propargylglycine (mutations V135I/I308N/Q363H) [Chen 2009]; 0.0183 mM-1 s-1 for DL-propargylglycine (mutations F110Y/G124C/G293A) [Chen 2009]; 0.022 mM-1 s-1 for DL-propargylglycine (mutations D209G/Q18H/I336F) [Chen 2009]; 0.025 mM-1 s-1 for DL-propargylglycine (mutation G124A) [Chen 2009]; 0.032 mM-1 s-1 for DL-propargylglycine (mutations Q18H/I336F) [Chen 2009]; 0.032 mM-1 s-1 for DL-propargylglycine (mutations V33A/A206D/L283F) [Chen 2009]; 0.034 mM-1 s-1 for DL-propargylglycine (mutations K224Q/L283F) [Chen 2009]; 0.0384 mM-1 s-1 for DL-propargylglycine (mutation E313G) [Chen 2009]; 0.04 mM-1 s-1 for DL-propargylglycine (mutations G124A/E313G) [Chen 2009]; 0.33 mM-1 s-1 for L-phenylalanine (mutation G124A) [Chen 2009]; 0.49 mM-1 s-1 for L-phenylalanine (mutations G124A/E313G) [Chen 2009]; 0.68 mM-1 s-1 for L-phenylalanine (mutations G124A/E313N) [Chen 2009]; 0.74 mM-1 s-1 for L-phenylalanine (mutations F110Y/G124C/G293A) [Chen 2009]; 17.4 mM-1 s-1 for L-phenylalanine (mutations V135I/I308N/Q363H) [Chen 2009]; 40.5 mM-1 s-1 for L-phenylalanine (wild type enzyme of Bacillus sphaericus) [Chen 2009]; 50.6 mM-1 s-1 for L-phenylalanine (mutations Q18H/I336F/E313G) [Chen 2009]; 55.6 mM-1 s-1 for L-phenylalanine (mutations K224Q/L283F/E313G) [Chen 2009]; 58.3 mM-1 s-1 for L-phenylalanine (mutations D209G/Q18H/I336F) [Chen 2009]; 68.4 mM-1 s-1 for L-phenylalanine (mutations K224Q/L283F) [Chen 2009]; 84.9 mM-1 s-1 for L-phenylalanine (mutation D209G) [Chen 2009]; 91.6 mM-1 s-1 for L-phenylalanine (mutations Q18H/I336F) [Chen 2009]; 102.5 mM-1 s-1 for L-phenylalanine (mutations V33A/A206D/L283F) [Chen 2009]; 279 mM-1 s-1 for L-phenylalanine (mutation E313G) [Chen 2009]
Specific activity in Lysinibacillus sphaericus: 111 µmol/min/mg [Asano 1987a]; 285.4 µmol/min/mg (recombinant PheDH, oxidative deamination) [Omidinia 2002]; the 491fold purified enzyme exhibits a specific activity of 9828.88 units/mg [Shahbaz Mohammadi 2008]
Variants in Lysinibacillus sphaericus: G124A (mutant enzyme has lower activity towards L-Phe and enhanced activity towards almost all aliphatic amino acid substrates compared to the wild-type) [Seah 1995]; G124A/L307V (mutant enzyme has lower activity towards L-Phe and enhanced activity towards almost all aliphatic amino acid substrates compared to the wild-type) [Seah 1995]; L307V (mutant enzyme has lower activity towards L-Phe and enhanced activity towards almost all aliphatic amino acid substrates compared to the wild-type) [Seah 1995]; N145A (50% of wild-type kcat with phenylalanine) [Seah 2002]; N145I (19% of wild-type kcat with phenylalanine) [Seah 2002]; N145L (12.5% of wild-type kcat with phenylalanine) [Seah 2002]; N145V (25% of wild-type kcat with phenylalanine) [Seah 2002]; G124A (12% of wild-type kcat with L-phenylalanine) [Seah 2003]; G124A/L307V (7.5% of wild-type kcat with L-phenylalanine) [Seah 2003]; L307V (26% of wild-type kcat with L-phenylalanine) [Seah 2003]; N145A (reduced activity with phenylpyruvate, improved activity with non-natural 2-oxo acid substrates) [Busca 2004]; N145L (22% of wild-type activity with phenylpyruvate, improved activity with non-natural 2-oxo acid substrates) [Busca 2004]; N145V (reduced activity with phenylpyruvate, improved activity with non-natural 2-oxo acid substrates) [Busca 2004]; N145A (the immobilised biocatalyst is remarkably robust, even in the presence of high concentrations of polar or non-polar organic solvents such as acetone, methanol, n-hexane, toluene and methylene chloride) [Cainelli 2005]; L307V (shows enhanced pH stability compared to the wild type enzyme) [Chen 2007]; N145A (shows enhanced pH stability compared to the wild type enzyme) [Chen 2007]; N145A (4-trifluoromethyl-phenylpyruvate is the preferred substrate, the reaction velocity at elevated substrate concentration (5 mM) is almost 10 times higher compared to the wild type enzyme) [Paradisi 2007]; N145L (4-methoxy-phenylpyruvate is the preferred substrate) [Paradisi 2007]; N145V (4-fluoro-phenylpyruvate is the preferred substrate) [Paradisi 2007]; D126N (mutant without enzymatic activity) [Chen 2009]; D209G (mutant named 1stA7, active with DL-propargylglycine) [Chen 2009]; D209G/Q18H/I336F (mutant named 1stA7/1stB6, active with DL-propargylglycine) [Chen 2009]; E313G (mutant named H7H10, active with DL-propargylglycine) [Chen 2009]; F110Y/G124C/G293A (mutant named H14A12, active with DL-propargylglycine) [Chen 2009]; G124A (mutant named 9F5, active with DL-propargylglycine) [Chen 2009]
Variants in Lysinibacillus sphaericus: G124A/E313G (mutant named 25B12, active with DL-propargylglycine) [Chen 2009]; G124A/E313N (mutant named 20E1, active with DL-propargylglycine) [Chen 2009]; K224Q/L283F (mutant named 2ndB10, active with DL-propargylglycine) [Chen 2009]; K224Q/L283F/E313G (mutant named 2ndB10/H7H10, active with DL-propargylglycine) [Chen 2009]; Q18H/I336F (mutant named 1stB6, active with DL-propargylglycine) [Chen 2009]; Q18H/I336F/E313G (mutant named 1stB6/H7H10, active with DL-propargylglycine) [Chen 2009]; V135I/I308N/Q363H (mutant named H21D1, active with DL-propargylglycine) [Chen 2009]; V33A/A206D/L283F (mutant named 2ndC2., active with DL-propargylglycine) [Chen 2009]
Subunits in Lysinibacillus sphaericus: x * 41435, calculation from nucleotide sequence [Okazaki 1988]; octamer (8 * 39000, SDS-PAGE) [Asano 1987b]; decamer (10 * 39000, SDS-PAGE) [Seah 2002]; decamer (10 * 39000, SDS_PAGE) [Seah 2003]; octamer (8 * 41000, SDS-PAGE) [Omidinia 2002]
Molecular weight in Lysinibacillus sphaericus: 41435 Da (x * 41435, calculation from nucleotide sequence) [Okazaki 1988]; 340000 Da (gel filtration, equilibrium sedimentation) [Asano 1987a]; 39000 Da (8 * 39000, SDS-PAGE) [Asano 1987b]; 310000-340000 Da (gel filtration) [Asano 1987b]; 39000 Da (10 * 39000, SDS-PAGE) [Seah 2002]; 380000 Da (gel filtration) [Seah 2002, Seah 2003]; 39000 Da (10 * 39000, SDS_PAGE) [Seah 2003]; 41000 Da (8 * 41000, SDS-PAGE) [Omidinia 2002]; 340000 Da (gel filtration) [Omidinia 2002]
pH optimum in Lysinibacillus sphaericus: 10.2 (reductive amination) [Omidinia 2002]; 11 (oxidative deamination) [Omidinia 2002]
Temperature optimum in Lysinibacillus sphaericus: 50 °C [Asano 1987a]
pH stability in Lysinibacillus sphaericus: 4 (30°C, 1 h, less than 20% loss of activity) [Asano 1987a]; 9 (30°C, 1 h, stable) [Asano 1987a]; 11.3 (30°C, 1 h, stable) [Asano 1987a]; 8-10.4 (in pH 8.0 buffer with either 10% methanol or 10% ethanol L307V PheDH retains almost 85% original activity after 7 days, therafter activity continues to decrease gradually, most rapidly in pH 10.4 buffer with 10% ethanol, wild type PheDH is similarly stable, mutant N145A PheDH shows 68% retention of activity after 7 days at pH 8.0 with 10% methanol) [Chen 2007]
Thermal stability in Lysinibacillus sphaericus: 55 °C (pH 9.0, 10 min, stable) [Asano 1987a]; 60 °C (pH 9.0, 10 min, most of the activity is lost) [Asano 1987a]
Storage in Lysinibacillus sphaericus: 4°C, 0.01 M potassium phosphate buffer, pH 7.0, 0.1 mM EDTA, 5 mM 2-mercaptoethanol, stable for at least 2 years in crystalline form [Asano 1987a]
Organic solvents in Lysinibacillus sphaericus: Ethanol (Vmax values decrease substantially in the presence of 10% ethanol) [Chen 2007]; Methanol (Vmax values decrease substantially in the presence of 10% (v/v) methanol) [Chen 2007]
Cloning in Lysinibacillus sphaericus: wild-type and mutant enzymes L307V, G124A and G124A/L307V expressed in Escherichia coli [Seah 1995]; expression in Escherichia coli [Seah 2002, Seah 2003]; expression in Bacillus subtilis [Omidinia 2002]; expressed in Escherichia coli BL21(DE3) cells [Shahbaz Mohammadi 2008]; expressed in Escherichia coli via plasmids [Chen 2009]; gene pdh, DNA and amino acid sequence determination and analysis, overexpression of His-tagged enzyme in Escherchia coli, method optimization, overview [Nezafat 2013]
Purification in Lysinibacillus sphaericus: recombinant PheDH [Seah 2002, Seah 2003]; recombinant PheDH, ammonium sulfate, DEAE-Toyopearl, hydroxyapatite, Sephadex G-200 [Omidinia 2002]; polyethylene glycol and ammonium sulfate aequous two-phase purification system with 9% (w/w) PEG-6000 and 16% (w/w) ammonium sulfate at pH 8.0 [Shahbaz Mohammadi 2008]; recombinant His-tagged enzyme from Escherchia coli by nickel affinity chromatography [Nezafat 2013]
Application in Lysinibacillus sphaericus: biotechnology (use of fed-batch cultivation for achieving high cell densities for the pilot-scale production of the recombinant phenylalanine dehydrogenase) [Faulkner 2006]; biotechnology (application of the immobilised mutant enzyme N145A that is remarkably robust, even in the presence of high concentrations of polar or non-polar organic solvents such as acetone, methanol, n-hexane, toluene and methylene chloride in the synthesis of p-NO2-phenylalanine from the poorly water-soluble p-NO2-phenylpyruvic acid. 100% stereoselectivity) [Cainelli 2005]; medicine (plays an important role in detection and screening of phenylketonuria diseases) [Shahbaz Mohammadi 2008]
Names used in Lysinibacillus sphaericus: PheDH [Seah 2002, Seah 2003, Busca 2004, Omidinia 2002, Chen 2007, Shahbaz Mohammadi 2008, Paradisi 2007, Chen 2009]; phenylalanine dehydrogenase [Chen 2009]
Organism in Lysinibacillus sphaericus: gene pdh [Nezafat 2013]

Protein in Thermoactinomyces intermedius: studied in [Kataoka 1994a, Kataoka 1994b, Kataoka 1993, Hanson 2000, Hanson 2007]; pdh (P22823) [Zhang 2013, Zhao 2021]
Natural substrates and products in Thermoactinomyces intermedius: L-phenylalanine + H2O + NAD+ -> phenylpyruvate + NH3 + NADH + H+ [Zhang 2013]
Substrates and products in Thermoactinomyces intermedius: 2-oxo-4-methylpentanoate + NH3 + NADH -> L-Ile + NAD+ + H2O (16% of the activity with phenylpyruvate) [Kataoka 1994a]; 2-oxo-4-methylthiobutanoate + NH3 + NADH -> L-Met + NAD+ + H2O (55% of the activity with phenylpyruvate) [Kataoka 1994a]; 2-oxobutanoate + NH3 + NADH -> 2-aminobutanoate + NAD+ + H2O (5.5% of the activity with phenylpyruvate) [Kataoka 1994a]; 2-oxohexanoate + NH3 + NADH -> 2-aminohexanoate + H2O + NAD+ (130% of the activity with phenylpyruvate) [Kataoka 1994a]; 2-oxoisohexanoate + NH3 + NADH -> L-Leu + NAD+ + H2O (47% of the activity with phenylpyruvate) [Kataoka 1994a]; 2-oxopentanoate + NH3 + NADH -> L-norvaline + NAD+ + H2O (37% of the activity with phenylpyruvate) [Kataoka 1994a]; 4-hydroxyphenylpyruvate + NH3 + NADH -> L-Tyr + NAD+ + H2O (80% of the activity with phenylpyruvate) [Kataoka 1994a]; alloisoleucine + H2O + NAD+ -> 3-methyl-2-oxopentanoate + NADH + NH3 (26% of the activity with L-Phe) [Kataoka 1994a]; L-Met + H2O + NAD+ -> 2-oxo-4-methylthiobutanoate + NH3 + NADH (2.2% of the activity with L-Phe) [Kataoka 1994a]; L-norleucine + H2O + NAD+ -> 2-oxohexanoic acid + NADH + NH3 (30% of the activity with L-Phe) [Kataoka 1994a]; L-norvaline + H2O + NAD+ -> 2-oxopentanoate + NH3 + NADH (28% of the activity with L-Phe) [Kataoka 1994a]; L-Phe + H2O + NAD+ <=> phenylpyruvate + NH3 + NADH [Kataoka 1994a, Kataoka 1994b, Kataoka 1993, Hanson 2000]; L-Tyr + H2O + NAD+ -> 4-hydroxyphenylpyruvate + NH3 + NADH (40% of the activity with L-Phe) [Kataoka 1994a]; m-fluoro-DL-phenylalanine + H2O + NAD+ -> 3-(3-fluorophenyl)-2-oxopropionate + NADH + NH3 (as effective as L-Phe) [Kataoka 1994a]; specific activity of the chimeric enzyme is 6% of that of the parental phenylalanine dehydrogenase and shows a broad substrate specificity in the oxidative deamination, like phenylalanine dehydrogenase. However, it acts much more effectively than phenylalanine dehydrogenase on Ile and Val. The parent enzyme and the chimeric enzyme belong to the pro-S specific dehydrogenase [Kataoka 1994a]; o-fluoro-DL-phenylalanine + H2O + NAD+ -> 3-(2-fluorophenyl)-2-oxopropionate + NADH + NH3 (65% of the activity with L-Phe) [Kataoka 1994a]; p-amino-L-phenylalanine + H2O + NAD+ -> ? [Kataoka 1994a]; p-fluoro-DL-phenylalanine + H2O + NAD+ -> (4-fluorophenyl)-2-oxopropionate + NADH + NH3 (118% of the activity with L-Phe) [Kataoka 1994a]; 2-oxo-4-methylpentanoate + NH3 + NADH -> L-Ile + NAD+ + H2O [Kataoka 1993]; 2-oxo-4-methylthiobutanoate + NH3 + NADH -> L-Met + NAD+ + H2O [Kataoka 1993]
Substrates and products in Thermoactinomyces intermedius: 2-oxohexanoate + NH3 + NADH -> 2-aminohexanoate + H2O + NAD+ [Kataoka 1993]; 2-oxoisohexanoate + NH3 + NADH -> L-Leu + NAD+ + H2O [Kataoka 1993]; 2-oxopentanoate + NH3 + NADH -> L-norvaline + NAD+ + H2O [Kataoka 1993]; L-ethionine + H2O + NAD+ -> 4-ethylthio-2-oxobutanoate + NH3 + NADH [Kataoka 1993]; L-Leu + H2O + NAD+ -> 3-methyl-2-oxopentanoic acid + NH3 + NADH [Kataoka 1993]; L-Met + H2O + NAD+ -> 2-oxo-4-methylthiobutanoate + NH3 + NADH [Kataoka 1993]; L-norleucine + H2O + NAD+ -> 2-oxohexanoic acid + NADH + NH3 [Kataoka 1993]; L-Val + H2O + NAD+ -> 3-methyl-2-oxobutanoate + NH3 + NADH [Kataoka 1993]; 2-(3-hydroxy-1-adamantyl)-2-oxoethanoic acid + NH3 + NADH -> (S)-3-hydroxyadamantylglycine + H2O + NAD+ (modified PDH which contains two amino acid changes at the C-terminus and a 12 amino acid extension of the C-terminus is more effective with keto acid 2-(3-hydroxy-1-adamantyl)-2-oxoethanoic acid and less effective with phenylpyruvate than the wild type PDH) [Hanson 2007]; phenylpyruvate + NH3 + NADH <=> L-Phe + H2O + NAD+ [Hanson 2007]; 2-oxo-4-phenylbutanoic acid + NH3 + NADH + H+ -> L-homophenylalanine + H2O + NAD+ [Zhang 2013]
Cofactors in Thermoactinomyces intermedius: NAD+ [Kataoka 1994a, Kataoka 1994b, Kataoka 1993, Hanson 2000, Hanson 2007, Zhang 2013]; NADH [Kataoka 1994a, Kataoka 1994b, Kataoka 1993, Hanson 2000]
Inhibitors (-) in Thermoactinomyces intermedius: methyl acetyl phosphate (irreversible inactivation, simultaneous addition of substrate and coenzyme markedly protect from inactivation, the reagent can acetylate Lys69 and Lys81) [Kataoka 1994b]
KM in Thermoactinomyces intermedius: 0.06 mM for L-Leu (chimeric enzyme) [Kataoka 1994a]; 0.11 mM for L-Phe [Kataoka 1994a, Kataoka 1993]; 0.12 mM for L-Phe (chimeric enzyme) [Kataoka 1994a]; 0.17 mM for NAD+ [Kataoka 1994a]; 0.017 mM for NADH (mutant enzyme K69A/K81A) [Kataoka 1994b]; 0.026 mM for NADH (mutant enzyme K81A) [Kataoka 1994b]; 0.051 mM for NADH (mutant enzyme K69A) [Kataoka 1994b]; 0.052 mM for phenylpyruvate (mutant enzyme K81A) [Kataoka 1994b]; 0.057 mM for NAD+ (mutant enzyme K81A) [Kataoka 1994b]; 0.065 mM for phenylpyruvate (wild-type enzyme) [Kataoka 1994b]; 0.081 mM for NAD+ (mutant enzyme K69A/K81A) [Kataoka 1994b]; 0.083 mM for NADH (wild-type enzyme) [Kataoka 1994b]; 0.09 mM for L-Phe (mutant enzyme K81A) [Kataoka 1994b]; 0.1 mM for L-Phe (wild-type enzyme) [Kataoka 1994b]; 0.16 mM for NAD+ (mutant enzyme K69A) [Kataoka 1994b]; 0.17 mM for NAD+ (wild-type enzyme) [Kataoka 1994b]; 7 mM for phenylpyruvate (mutant enzyme K69A/K81A) [Kataoka 1994b]; 8.3 mM for phenylpyruvate (mutant enzyme K69A) [Kataoka 1994b]; 20 mM for L-Phe (mutant enzyme K69A/K81A) [Kataoka 1994b]; 140 mM for L-Phe (mutant enzyme K69A) [Kataoka 1994b]; 0.06 mM for phenylpyruvate (wild-type enzyme) [Kataoka 1993]; 0.09 mM for L-Leu (wild-type enzyme) [Kataoka 1993]; 0.09 mM for L-Ile (wild-type enzyme) [Kataoka 1993]; 0.22 mM for norleucine (wild-type enzyme) [Kataoka 1993]; 0.27 mM for L-ethionine (wild-type enzyme) [Kataoka 1993]; 0.34 mM for L-Met (wild-type enzyme) [Kataoka 1993]; 0.53 mM for L-norvaline (wild-type enzyme) [Kataoka 1993]; 2.1 mM for L-norleucine (mutant enzyme F124M/V125S/H126I/A127I/A128Y/R129Q) [Kataoka 1993]; 2.5 mM for 2-Oxohexanoate (wild-type enzyme) [Kataoka 1993]; 2.8 mM for 2-oxo-4-methyl-thiobutanoate (wild-type enzyme) [Kataoka 1993]; 4 mM for L-ethionine (mutant enzyme F124M/V125S/H126I/A127I/A128Y/R129Q) [Kataoka 1993]; 4.7 mM for L-Leu (mutant enzyme F124M/V125S/H126I/A127I/A128Y/R129Q) [Kataoka 1993]; 7.5 mM for L-Met (mutant enzyme F124M/V125S/H126I/A127I/A128Y/R129Q) [Kataoka 1993]; 9.1 mM for 2-Oxoisohexanoate (wild-type enzyme) [Kataoka 1993]; 10 mM for L-norvaline (mutant enzyme F124M/V125S/H126I/A127I/A128Y/R129Q) [Kataoka 1993]; 10 mM for L-Ile (mutant enzyme F124M/V125S/H126I/A127I/A128Y/R129Q) [Kataoka 1993]; 13 mM for 2-oxo-4-methylpentanoate (wild-type enzyme) [Kataoka 1993]; 23 mM for phenylpyruvate (mutant enzyme F124M/V125S/H126I/A127I/A128Y/R129Q) [Kataoka 1993]; 23 mM for L-Phe (mutant enzyme F124M/V125S/H126I/A127I/A128Y/R129Q) [Kataoka 1993]
KM in Thermoactinomyces intermedius: 35 mM for 2-oxopentanoate (wild-type enzyme) [Kataoka 1993]; 47 mM for 2-Oxohexanoate (mutant enzyme F124M/V125S/H126I/A127I/A128Y/R129Q) [Kataoka 1993]; 50 mM for 2-oxo-4-methylpentanoate (mutant enzyme F124M/V125S/H126I/A127I/A128Y/R129Q) [Kataoka 1993]; 56 mM for 2-Oxoisohexanoate (mutant enzyme F124M/V125S/H126I/A127I/A128Y/R129Q) [Kataoka 1993]; 87 mM for 2-oxo-4-methylthiobutanoate (mutant enzyme F124M/V125S/H126I/A127I/A128Y/R129Q) [Kataoka 1993]; 107 mM for 2-oxopentanoate (mutant enzyme F124M/V125S/H126I/A127I/A128Y/R129Q) [Kataoka 1993]

References:
[Okazaki 1988] Okazaki, N.; Hibino, Y.; Asano, Y.; Ohmori, M.; Numao, N.; Kondo, K. Cloning and nucleotide sequencing of phenylalanine dehydrogenase gene of Bacillus sphaericus (1988), Gene, 63, 337-341.
[Asano 1987a] Asano, Y.; Nakazawa, A.; Endo, K. Novel phenylalanine dehydrogenases from Sporosarcina ureae and Bacillus sphaericus. Purification and characterization (1987), J. Biol. Chem., 262, 10346-10354.
[Asano 1987b] Asano, Y.; Endo, K.; Nakazawa, A.; Hibino, Y.; Okazaki, N.; Ohmori, M.; Numao, N.; Kondo, K. Bacillus phenylalanine dehydrogenase produced in Escherichia coli - Its purification and application to L-phenylalanine synthesis (1987), Agric. Biol. Chem., 51, 2621-2623.
[Kataoka 1994a] Kataoka, K.; Takada, H.; Tanizawa, K.; Yoshimura, T.; Esaki, N.; Ohshima, T.; Soda, K. Construction and characterization of chimeric enzyme consisting of an amino-terminal domain of phenylalanine dehydrogenase and a carboxy-terminal domain of leucine dehydrogenase (1994), J. Biochem., 116, 931-936.
[Kataoka 1994b] Kataoka, K.; Tanizawa, K.; Fukui, T.; Ueno, H.; Yoshimura, T.; Esaki, N.; Soda, K. Identification of active site lysyl residues of phenylalanine dehydrogenase by chemical modification with methyl acetyl phosphate combined with site-directed mutagenesis (1994), J. Biochem., 116, 1370-1376.
[Kataoka 1993] Kataoka, K.; Takada, H.; Yoshimura, T.; Furuyoshi, S.; Esaki, N.; Ohshima, T.; Soda, K. Site-directed mutagenesis of a hexapeptide segment involved in substrate recognition of phenylalanine dehydrogenase from Thermoactinomyces intermedius (1993), J. Biochem., 114, 69-75.
[Hanson 2000] Hanson, R.L.; Howell, J.M.; LaPorte, T.L.; Donovan, M.J.; Cazzulino, D.L.; Zannella, V.; Montana, M.A.; Nanduri, V.B.; Schwarz, S.R.; Eiring, R.F.; Durand, S.C.; Wasylyk, J.M.; Parker, W.L.; Liu, M.S.; Okuniewicz, F.J.; Chen, B.C.; Harris, J.C.; Natalie, Synthesis of allysine ethylene acetal using phenylalanine dehydrogenase from Thermoactinomyces intermedius (2000), Enzyme Microb. Technol., 26, 348-358.
[Seah 1995] Seah, S.Y.; Britton, K.L.; Baker, P.J.; Rice, D.W.; Asano, Y.; Engel, P.C. Alteration in relative activities of phenylalanine dehydrogenase towards different substrates by site-directed mutagenesis (1995), FEBS Lett., 370, 93-96.
[Seah 2002] Seah, S.Y.; Britton, K.L.; Rice, D.W.; Asano, Y.; Engel, P.C. Single amino acid substitution in Bacillus sphaericus phenylalanine dehydrogenase dramatically increases its discrimination between phenylalanine and tyrosine substrates (2002), Biochemistry, 41, 11390-11397.
[Seah 2003] Seah, S.Y.; Britton, K.L.; Rice, D.W.; Asano, Y.; Engel, P.C. Kinetic analysis of phenylalanine dehydrogenase mutants designed for aliphatic amino acid dehydrogenase activity with guidance from homology-based modelling (2003), Eur. J. Biochem., 270, 4628-4634.
[Busca 2004] Busca, P.; Paradisi, F.; Moynihan, E.; Maguire, A.R.; Engel, P.C. Enantioselective synthesis of non-natural amino acids using phenylalanine dehydrogenases modified by site-directed mutagenesis (2004), Org. Biomol. Chem., 2, 2684-2691.
[Omidinia 2002] Omidinia, E.; Samadi, A.; Taherkhani, H.; Khatami, S.; Moazami, N.; Pouraie, R.R.; Asano, Y. Cloning and expression of Bacillus sphaericus phenylalanine dehydrogenase gene in Bacillus subtilis cells: purification and enzyme properties (2002), World J. Microbiol. Biotechnol., 18, 593-597.
[Faulkner 2006] Faulkner, E.; Barrett, M.; Okor, S.; Kieran, P.; Casey, E.; Paradisi, F.; Engel, P.; Glennon, B. Use of fed-batch cultivation for achieving high cell densities for the pilot-scale production of a recombinant protein (phenylalanine dehydrogenase) in Escherichia coli (2006), Biotechnol. Prog., 22, 889-897.
[Cainelli 2005] Cainelli, G.; Engel, P.C.; Galletti, P.; Giacomini, D.; Gualandi, A.; Paradisi, F. Engineered phenylalanine dehydrogenase in organic solvents: homogeneous and biphasic enzymatic reactions (2005), Org. Biomol. Chem., 3, 4316-4320.
[Hanson 2007] Hanson, R.L.; Goldberg, S.L.; Brzozowski, D.B.; Tully, T.P.; Cazzulino, D.; Parker, W.L.; Lyngberg, O.K.; Vu, T.C.; Wong, M.K.; Patel, R.N. Preparation of an amino acid intermediate for the dipeptidyl peptidase IV inhibitor, saxagliptin, using a modified phenylalanine dehydrogenase (2007), Adv. Synth. Catal., 349, 1369-1378.
[Chen 2007] Chen, S.; Engel, P.C. An engineered mutant, L307V of phenylalanine dehydrogenase from Bacillus sphaericus: high activity and stability in organic-aqueous solvent mixtures and utility for synthesis of non-natural L-amino acids (2007), Enzyme Microb. Technol., 40, 1407-1411.
[Shahbaz Mohammadi 2008] Shahbaz Mohammadi, H.; Omidinia, E.; Taherkhani, H. Rapid one-step separation and purification of recombinant phenylalanine dehydrogenase in aqueous two-phase systems (2008), Iran. Biomed. J., 12, 115-122.
[Paradisi 2007] Paradisi, F.; Collins, S.; Maguire, A.R.; Engel, P.C. Phenylalanine dehydrogenase mutants: Efficient biocatalysts for synthesis of non-natural phenylalanine derivatives (2007), J. Biotechnol., 128, 408-411.
[Chen 2009] Chen, S.; Engel, P.C. Efficient screening for new amino acid dehydrogenase activity: directed evolution of Bacillus sphaericus phenylalanine dehydrogenase towards activity with an unsaturated non-natural amino acid (2009), J. Biotechnol., 142, 127-134.
[Nezafat 2013] Nezafat, N.; Omidinia, E.; Zadeh, S.; Keshel, S.; Zandian, S. Potential role of promoter in production level of Bacillus sphaericus phenylalanine dehydrogenase in Escherchia coli expression system (2013), J. Pure Appl. Microbiol., 7, 213-219.
[Zhang 2013] Zhang, J.; Zhu, T.; Wu, X.; Chen, Y. Enhancement of biocatalytic efficiency by increasing substrate loading enzymatic preparation of L-homophenylalanine (2013), Appl. Microbiol. Biotechnol., 97, 8487-8494 .
[Zhao 2021] Zhao, C.; Wang, L.; Li, D.; Li, J.; Ge, Y.; Liang, T.; Zhu, Y.; Yu, R. High-cell-density fermentation of Escherichia coli for expression of a recombinant phenylalanine dehydrogenase mutant and its purification (2021), J. Chem. Technol. Biotechnol., 96, 199-206 .